trimethyltin
Homo sapiens, Comparative Toxicogenomics Database, MeSH C046488

Trimethyltin results in increased expression of mRNA:
- GFAP, HMOX1 (PMID 27729293)

Effects on cell and tissue processes:
- trimethyltin results in increased activation of cysteine-type endopeptidase activity involved in apoptotic process, in Cerebral Cortex, Neural Stem Cells, Cells, Cultured (PMID 25841707)
- trimethyltin results in increased activation of cysteine-type endopeptidase activity involved in apoptotic process, in Induced Pluripotent Stem Cells, Neurons, Cells, Cultured (PMID 25841707)
- trimethyltin results in decreased cell population proliferation, in Neural Stem Cells, Cell Line (PMID 22634143)
- trimethyltin results in increased positive regulation of cell death, in Embryo, Mammalian, Neural Stem Cells, Cell Line (PMID 25841707)
- trimethyltin results in increased positive regulation of cell death, in Neural Stem Cells, Cells, Cultured (PMID 27729293)
